Reaction: G10551 + UDP-N-acetyl-D-glucosamine <=> G10550 + UDP
KEGG reaction R06172

Equation:
G10551 + UDP-N-acetyl-D-glucosamine <=> G10550 + UDP

Enzymes:
* undecaprenyldiphospho-muramoylpentapeptide beta-N-acetylglucosaminyltransferase (EC 2.4.1.227)
